Causal activity model. Organism: Mus musculus.

1. activity of Kcnj8 [mutant phenotype: PMID 28893911]
   occurs in: endothelial cell [PMID 28893911]
   is causally upstream of or within response to xenobiotic stimulus [mutant phenotype: PMID 28893911]

2. activity of Kcnj8 [mutant phenotype: PMID 28893911]
   occurs in: endothelial cell [PMID 28893911]
   is causally upstream of or within calcium ion transmembrane transport [mutant phenotype: PMID 28893911]

3. activity of Kcnj8 [mutant phenotype: PMID 28893911]
   occurs in: endothelial cell [PMID 28893911]
   is causally upstream of or within response to hypoxia [mutant phenotype: PMID 28893911]

4. activity of Kcnj8 [mutant phenotype: PMID 28893911]
   is causally upstream of or within coronary vasculature development [mutant phenotype: PMID 28893911]

Gene products: Kcnj8

Model: Kcnj8 mouse PMID:28893911